iJR904: Arginine and Proline Metabolism
Organism: Escherichia coli str. K-12 substr. MG1655
43 reactions and 34 genes.

- N2-Acetyl-L-ornithine + H2O → Acetate + Ornithine in the cytosol. Acetylornithine deacetylase (EC 3.5.1.16, 3.5.1.14), encoded by argE [b3957].
- Carbamoyl phosphate + Ornithine ⇌ L-Citrulline + H+ + Phosphate in the cytosol. Ornithine carbamoyltransferase (EC 2.1.3.3), encoded by argI [b4254] or argF [b0273].
- L-Aspartate + ATP + L-Citrulline → AMP + N(omega)-(L-Arginino)succinate + H+ + Diphosphate in the cytosol. Argininosuccinate synthase (EC 6.3.4.5), encoded by argG [b3172].
- N(omega)-(L-Arginino)succinate ⇌ L-Arginine + Fumarate in the cytosol. Argininosuccinate lyase (EC 4.3.2.1), encoded by argH [b3960].
- L-Arginine + H+ → Agmatine + CO2 in the cytosol. Arginine decarboxylase (EC 4.1.1.19), encoded by speA [b2938] or adiA [b4117].
- Agmatine + H2O → Putrescine + Urea in the cytosol. Agmatinase (EC 3.5.3.11), encoded by speB [b2937].
- S-Adenosylmethioninamine + Putrescine → 5-Methylthioadenosine + H+ + Spermidine in the cytosol. Spermidine synthase (EC 2.5.1.16), encoded by speE [b0121].
- 5-Methylthioadenosine + H2O → 5-Methylthio-D-ribose + Adenine in the cytosol. Methylthioadenosine nucleosidase (EC 3.2.2.9, 3.2.2.16), encoded by mtn [b0159].
- 5-Methylthio-D-ribose + ATP → 5-Methylthio-5-deoxy-D-ribose 1-phosphate + ADP + H+ in the cytosol. 5-methylthioribose kinase (EC 2.7.1.100), no gene assigned.
- 5-Methylthio-5-deoxy-D-ribose 1-phosphate ⇌ 5-Methylthio-5-deoxy-D-ribulose 1-phosphate in the cytosol. 5-methylthioribose-1-phosphate isomerase (EC 5.3.1.23), no gene assigned.
- 5-Methylthio-5-deoxy-D-ribulose 1-phosphate → 2,3-diketo-5-methylthio-1-phosphopentane + H2O in the cytosol. 5-Methylthio-5-deoxy-D-ribulose 1-phosphate dehydratase (EC 4.2.1.109), no gene assigned.
- 2,3-diketo-5-methylthio-1-phosphopentane + H2O + O2 → 2-keto-4-methylthiobutyrate + Formate + 2 H+ + Phosphate in the cytosol. 2,3-diketo-5-methylthio-1-phosphopentane degradation reaction, no gene assigned.
- 2-keto-4-methylthiobutyrate + L-Glutamate → 2-Oxoglutarate + L-Methionine in the cytosol. 2-keto-4-methylthiobutyrate transamination (EC 2.6.1.57, 2.6.1.5), no gene assigned.
- 4-Aminobutanoate + 2-Oxoglutarate → L-Glutamate + Succinic semialdehyde in the cytosol. 4-aminobutyrate transaminase (EC 2.6.1.19), encoded by gabT [b2662] or puuE [b1302].
- Acetyl-CoA + L-Glutamate → N-Acetyl-L-glutamate + CoA + H+ in the cytosol. N-acetylglutamate synthase (EC 2.3.1.1), encoded by argA [b2818].
- N-Acetyl-L-glutamate + ATP → N-Acetyl-L-glutamyl 5-phosphate + ADP in the cytosol. Acetylglutamate kinase (EC 2.7.2.8), encoded by argB [b3959].
- N-Acetyl-L-glutamate 5-semialdehyde + NADP+ + Phosphate ⇌ N-Acetyl-L-glutamyl 5-phosphate + H+ + NADPH in the cytosol. N-acetyl-g-glutamyl-phosphate reductase (EC 1.2.1.38), encoded by argC [b3958].
- N2-Acetyl-L-ornithine + 2-Oxoglutarate ⇌ N-Acetyl-L-glutamate 5-semialdehyde + L-Glutamate in the cytosol. Acetylornithine transaminase (EC 2.6.1.11), encoded by argD [b3359].
- N-Acetyl-L-glutamate 5-semialdehyde + H2O → Acetate + L-Glutamate 5-semialdehyde in the cytosol. N-acetylornithine deacetylase, encoded by argE [b3957].
- L-Glutamate 5-semialdehyde → 1-Pyrroline-5-carboxylate + H2O + H+ in the cytosol. L-glutamate 5-semialdehyde dehydratase (spontaneous), no gene assigned.
- 1-Pyrroline-5-carboxylate + 2 H2O + NAD+ → L-Glutamate + H+ + NADH in the cytosol. 1-pyrroline-5-carboxylate dehydrogenase (EC 1.5.1.12, 1.2.1.88), encoded by putA [b1014].
- ATP + L-Glutamate → ADP + L-Glutamate 5-phosphate in the cytosol. Glutamate 5-kinase (EC 2.7.2.11), encoded by proB [b0242].
- L-Glutamate 5-phosphate + H+ + NADPH → L-Glutamate 5-semialdehyde + NADP+ + Phosphate in the cytosol. Glutamate-5-semialdehyde dehydrogenase (EC 1.2.1.41), encoded by proA [b0243].
- 1-Pyrroline-5-carboxylate + 2 H+ + NADPH → NADP+ + L-Proline in the cytosol. Pyrroline-5-carboxylate reductase (EC 1.5.1.2), encoded by proC [b0386].
- FAD + L-Proline → 1-Pyrroline-5-carboxylate + FADH2 + H+ in the cytosol. Proline dehydrogenase (EC 1.5.-.-, 1.5.99.8), encoded by putA [b1014].
- H2O + NAD+ + Succinic semialdehyde → 2 H+ + NADH + Succinate in the cytosol. Succinate-semialdehyde dehydrogenase (NAD) (EC 1.2.1.16, 1.2.1.24), no gene assigned.
- H2O + NADP+ + Succinic semialdehyde → 2 H+ + NADPH + Succinate in the cytosol. Succinate-semialdehyde dehydrogenase (NADP) (EC 1.2.1.79, 1.2.1.16), encoded by gabD [b2661].
- 2-Oxoglutarate + Ornithine → L-Glutamate 5-semialdehyde + L-Glutamate in the cytosol. Ornithine transaminase (EC 2.6.1.13), encoded by patA [b3073].
- 2-Oxoglutarate + Putrescine → 4-Aminobutanal + L-Glutamate in the cytosol. Putrescine Transaminase (EC 2.6.1.29, 2.6.1.82), no gene assigned.
- 4-Aminobutanal + H2O + NAD+ → 4-Aminobutanoate + 2 H+ + NADH in the cytosol. Aminobutyraldehyde dehydrogenase (EC 1.2.1.19, 1.2.1.3, 1.2.1.-), no gene assigned.
- 2-Oxoglutarate + N2-Succinyl-L-ornithine → L-Glutamate + N2-Succinyl-L-glutamate 5-semialdehyde in the cytosol. Succinylornithine transaminase (EC 2.6.1.81), encoded by astB [b1745].
- H2O + NAD+ + N2-Succinyl-L-glutamate 5-semialdehyde → 2 H+ + NADH + N2-Succinyl-L-glutamate in the cytosol. Succinylglutamic semialdehyde dehydrogenase (EC 1.2.1.71), encoded by astD [b1746].
- H2O + N2-Succinyl-L-glutamate → L-Glutamate + Succinate in the cytosol. Succinylglutamate desuccinylase (EC 3.5.1.96), encoded by astE [b1744].
- 2,3-diketo-5-methylthio-1-phosphopentane + 3 H2O → 2-keto-4-methylthiobutyrate + Formate + 6 H+ + Phosphate in the cytosol. 2 3 diketo 5 methylthio 1 phosphopentane degradation reaction, no gene assigned.
- ATP + Reduced glutathione + Spermidine → ADP + Glutathionylspermidine + H+ + Phosphate in the cytosol. Glutathionylspermidine synthetase (EC 6.3.1.8, 6.3.1.9), encoded by gss [b2988].
- Glutathionylspermidine + H2O → Reduced glutathione + Spermidine in the cytosol. Glutathionylspermidine amidase (EC 3.5.1.-, 3.5.1.78), encoded by gss [b2988].
- Acetyl-CoA + Spermidine → N1-Acetylspermidine + CoA + H+ in the cytosol. Spermidine acetyltransferase (EC 2.3.1.57), encoded by speG [b1584].
- Acetyl-CoA + Spermidine → CoA + H+ + N8-Acetylspermidine in the cytosol. Spermidine acetyltransferase (N8) (EC 2.6.1.29, 2.3.1.57), encoded by speG [b1584].
- L-Arginine + Succinyl-CoA → CoA + H+ + N2-Succinyl-L-arginine in the cytosol. Arginine succinyltransferase (EC 2.3.1.109), encoded by astA [b1747].
- 2 H2O + 2 H+ + N2-Succinyl-L-arginine → CO2 + 2 Ammonium + N2-Succinyl-L-ornithine in the cytosol. Succinylarginine dihydrolase (EC 3.5.3.23), encoded by astC [b1748].
- H+ + Ornithine → CO2 + Putrescine in the cytosol. Ornithine Decarboxylase (EC 4.1.1.17), encoded by speC [b2965] or speF [b0693].
- S-Adenosyl-L-methionine + H+ ⇌ S-Adenosylmethioninamine + CO2 in the cytosol. Adenosylmethionine decarboxylase (EC 4.1.1.50), encoded by speD [b0120].
- 2 ATP + L-Glutamine + H2O + Bicarbonate → 2 ADP + Carbamoyl phosphate + L-Glutamate + 2 H+ + Phosphate in the cytosol. Carbamoyl-phosphate synthase (glutamine-hydrolysing) (EC 6.3.5.5), encoded by carA [b0032] and carB [b0033].

Genes: gabT, puuE, argB, argA, argE, argD, speA, adiA, speD, argH, argG, speB, argC, carA, carB, astA, proA, proB, gss, mtn, argI, argF, speC, speF, patA, putA, proC, speE, gabD, astC, astE, astD, astB, speG